MNXR114001: anthraniloyl-CoA:methanol O-anthraniloyltransferase

Reaction: anthraniloyl-CoA (MNXM1182) + methanol (MNXM729799) = O-methyl anthranilate (MNXM127933) + CoA (MNXM727276)
Mass and charge balanced.
Compounds:
- anthraniloyl-CoA (MNXM1182; chebi:57331), C28H37N8O17P3S, charge -4, SMILES CC(C)(COP(=O)([O-])OP(=O)([O-])OC[C@H]1O[C@@H](N2C=NC3=C2N=CN=C3N)[C@H](O)[C@@H]1OP(=O)([O-])[O-])[C@@H](O)C(=O)NCCC(=O)NCCSC(=O)C1=CC=CC=C1N
- methanol (MNXM729799; chebi:17790), CH4O, charge 0, SMILES [H]OC([H])([H])[H]
- O-methyl anthranilate (MNXM127933; chebi:73244), C8H9NO2, charge 0, SMILES COC(=O)C1=CC=CC=C1N
- CoA (MNXM727276; chebi:57287), C21H32N7O16P3S, charge -4, SMILES CC(C)(COP(=O)([O-])OP(=O)([O-])OC[C@H]1O[C@@H](N2C=NC3=C2N=CN=C3N)[C@H](O)[C@@H]1OP(=O)([O-])[O-])[C@@H](O)C(=O)NCCC(=O)NCCS
EC numbers: 2.3.1.232 (methanol O-anthraniloyltransferase)

The same reaction in each source database:
- KEGG R10681 (anthraniloyl-CoA:methanol O-anthraniloyltransferase): Anthraniloyl-CoA + Methanol <=> CoA + O-Methyl anthranilate
- MetaCyc RXN-14835: anthraniloyl-CoA + methanol = coenzyme A + O-methyl anthranilate
- Rhea 37659: anthraniloyl-CoA + methanol = O-methyl anthranilate + CoA
- SABIO-RK 14185: Methanol + Anthraniloyl-CoA = Coenzyme A + O-Methylanthranilate
- ModelSEED rxn40423 (anthraniloyl-CoA:methanol O-anthraniloyltransferase): Methanol + Anthranilyl-CoA = CoA + O-Methyl anthranilate
